Pathway figure: Schematic view of the prepenetration apparatus (PPA) molecular background, as deduced from the presented results
Paper: Pre-Penetration Apparatus Formation During AM Infection is Associated With a Specific Transcriptome Response in Epidermal Cells. Valeria Siciliano, et al. Plant Signal Behav. 2007 Nov-Dec;2(6):533-535. PMC2634361, F1

Caption: Schematic view of the prepenetration apparatus (PPA) molecular background, as deduced from the presented results. In the presence of an AM fungal contact and after the perception of a putative fungal factor (FF), Exp-like and Nod-like are weakly activated independent of DMI3, a key component of the SYM signalling pathway. DMI3 activity, by contrast, further upregulates Exp-like and Nod-like, represses ACRE264 and is required for PPA assembly.
